Pathway figure: Li+ stress‐induced Ca2+ signalling simultaneously blocks Li+ uptake and induces removal of cytosolic Li+
Paper: Lithium in plants. Sebastian Garcia‐Daga, et al. New Phytol. 2025 Sep 21;248(4). PMC12529055, F4
Automatic matches of the figure's words to Homo sapiens gene names (unchecked): SOS2, SOS1

Caption: Li+ stress‐induced Ca2+ signalling simultaneously blocks Li+ uptake and induces removal of cytosolic Li+. (a) Ca2+ blocks Li+ uptake through nonselective cation channels (NSCCs) during Li+ stress. Blunt‐ended arrow represents Ca2+ inhibition of NSCCs, purple arrow represents Li+ transport, and black arrow with red cross indicates blocked transport. (b) Salt Overly Sensitive 1 (SOS1) is activated by the Ca2+‐mediated SOS pathway: SOS3 binds SOS2 after sensing Ca2+, SOS2 activates SOS1 by phosphorylation, and SOS1 then likely exports Li+ out of the cell. The thick arrow represents SOS1 phosphorylation by SOS2 using ATP. White and purple arrows represent H+ and Li+ direction of transport, respectively. (c) Extracellular Li+ is sensed by glycosyl inositol phosphorylceramide (GIPC) sphingolipids, whose production requires Monocation Activated [Ca2+] Increases 1 (MOCA1). These GIPC sphingolipids, after interacting with Li+, activate unidentified plasma membrane Ca2+ channels to start cytosolic Ca2+ signalling. Thick, faint arrow represents Ca2+ transport, and black arrow with red cross indicates blocked transport. Arrows from Ca2+ to (a) and (b) represent that, after entering the cell through these channels, Ca2+ has those roles in Li+ stress signalling. Created in BioRender (https://BioRender.com/amz28p4)
